Organisms with evidence: Arabidopsis thaliana, Oryza sativa, Escherichia coli str. K-12 substr. MG1655, Oryza sativa Japonica Group
Source: MetaCyc

Reactions in order:
1. 2 siderophore-bound Fe(III) + NADH => 2 siderophore-bound Fe(II) + NAD+ + H+ (EC 1.16.1.7)
   enzyme: ferric-chelate reductase (NADH), gene not recorded (protein NADH:Fe(III)EDTA oxidoreductase)
   enzyme: ferric chelate reductase [Arabidopsis thaliana], encoded by FRO2 (At5g49740)
   enzyme: ferric chelate reductase [Oryza sativa], encoded by FRO1 (Q6L8G3), FRO2
   enzyme: ferric chelate reductase, gene not recorded
2. a siderophore-bound Fe(II) + H+ => a siderophore + Fe2+ (spontaneous)
   enzyme: NADPH-dependent ferric-chelate reductase [Escherichia coli], encoded by nfeF (b3070); located in cytosol
3. 2 Fe2+ [out] => 2 Fe2+
   enzyme: iron regulated transporter [Arabidopsis thaliana], encoded by IRT2 (At4g19680), IRT1 (At4g19690)
   enzyme: iron regulated transporter [Oryza sativa], encoded by IRT1 (Os03g0667500)

Genes (5): FRO2, FRO1, nfeF, IRT2, IRT1

Pathway name: iron reduction and absorption

Identifier: PWY-5934
Synonyms: Fe(III)-reduction; Fe(II) transport; Fe(III)-chelation and Fe(II) transport
Pathway class: Iron Metabolism
Expected taxonomic range: Magnoliopsida
